ZBTB43: pathway-derived functional interactions
Reactome functional interaction network. Organism: Homo sapiens.

- ZBTB43 is acted on by [expression control] GABPA.